PepB aminopeptidase
KEGG ortholog K07751
Symbol: pepB
EC: 3.4.11.23

Reactions catalysed:
* Cys-Gly + H2O <=> L-Cysteine + Glycine (R00899)
* R-S-Cysteinylglycine + H2O <=> S-Substituted L-cysteine + Glycine (R04951)

Pathways:
* Glutathione metabolism (map00480)
* Metabolic pathways (map01100)

Functional classification:
* KEGG Orthology (KO) > Brite Hierarchies > Protein families: metabolism > Peptidases and inhibitors
* Enzymes > 3. Hydrolases > 3.4  Acting on peptide bonds (peptidases) > 3.4.11  Aminopeptidases > 3.4.11.23  PepB aminopeptidase
* Peptidases and inhibitors > Metallo peptidases > Family M17: leucyl aminopeptidase family

Genes in model organisms:
* Escherichia coli K-12 MG1655: pepB

Cross-references:
* COG: COG0260

References:
* Mathew Z et al. Salmonella enterica serovar typhimurium peptidase B is a leucyl aminopeptidase with specificity for acidic amino acids. J Bacteriol 182:3383-93 (2000) doi:10.1128/JB.182.12.3383-3393.2000
* Bhosale M et al. Characterization of two M17 family members in Escherichia coli, Peptidase A and Peptidase B. Biochem Biophys Res Commun 395:76-81 (2010) doi:10.1016/j.bbrc.2010.03.142
